Relations of Homo sapiens N-acetyl-beta-D-glucosaminyl-(1->3)-N-acetyl-D-galactosaminyl group in Recon X, through Pathway Commons
These relations were computed from reaction records, so a cited paper may support only one of the underlying steps.

N-acetyl-beta-D-glucosaminyl-(1->3)-N-acetyl-D-galactosaminyl group is produced from Tn antigen [PMID 11821425]; UDP-N-acetyl-alpha-D-glucosamine(2-) [PMID 11821425].
N-acetyl-beta-D-glucosaminyl-(1->3)-N-acetyl-D-galactosaminyl group is used to produce N-acetyl-beta-D-glucosaminyl-1,6-(N-acetyl-beta-D-glucosaminyl-1,3)-N-acetyl-D-galactosaminyl group [PMID 9915862]; UDP(3-) [PMID 9915862].
N-acetyl-beta-D-glucosaminyl-(1->3)-N-acetyl-D-galactosaminyl group reacts with UDP-N-acetyl-alpha-D-glucosamine(2-) [PMID 9915862].